Organism: Homo sapiens
Source: CellChatDB v2

Ligand -> receptor pairs (+ joins subunits):
SEMA7A -> ITGB1+ITGA1 (cell-cell contact; PMID 22325954)
SEMA7A -> PLXNC1 (cell-cell contact; PMID 27533782)

Ligand-side genes: SEMA7A (Semaphorin-7A)
Receptor genes: ITGA1 (Integrin alpha-1); ITGB1 (Integrin beta-1); PLXNC1 (Plexin-C1)

Signalling family: SEMA7 signalling